tumor necrosis factor ligand superfamily member 12
KEGG ortholog K05474
Symbol: TNFSF12, TWEAK

Pathways:
- Cytokine-cytokine receptor interaction (map04060)

Functional classification:
- KEGG Orthology (KO) > Brite Hierarchies > Protein families: signaling and cellular processes > Cytokines and neuropeptides
- Cytokines and neuropeptides > Cytokines > Tumor necrosis fators

Genes in model organisms:
- Homo sapiens (human): TNFSF12
- Mus musculus (house mouse): Tnfsf12
- Rattus norvegicus (rat): Tnfsf12
- Danio rerio (zebrafish): tnfsf12

Cross-references:
- GO: 0005164

References:
- Gaur U and Aggarwal BB. Regulation of proliferation, survival and apoptosis by members of the TNF superfamily. Biochem Pharmacol 66:1403-8 (2003) doi:10.1016/S0006-2952(03)00490-8
- Bodmer JL et al. The molecular architecture of the TNF superfamily. Trends Biochem Sci 27:19-26 (2002) doi:10.1016/S0968-0004(01)01995-8
- Chicheportiche Y et al. TWEAK, a new secreted ligand in the tumor necrosis factor family that weakly induces apoptosis. J Biol Chem 272:32401-10 (1997) PMID:9405449
